Predicted human protein complexes, hu.MAP 2.0, confidence level 3 of 5 (1 is the highest)

Complex 05737: IER3IP1, WASHC3, MGAT4A, WASHC4, HSBP1
Complex 05739: EFHD2, ENSA, OLA1, AK1
Complex 05748: PCDHGB4, PCDHGB2, PCDHGB1, PCDHGB5, PCDHB2, CDH3
Complex 05756: PRDM16, SPDEF
Complex 05763: ANKRD13C, ACVR2B, DLK1
Complex 05764: CORO1A, CORO1B, AFDN, EEF2, USP5
Complex 05766: POLR2A, POLR2I, RPRD1B, POLR2B, POLR2H, POLR2L, POLR2D, POLR2F, POLR2J, POLR2C, POLR2G, POLR2E, MYZAP, RPAP2, GPN3, GPN1
Complex 05782: CALCOCO2, AZI2
Complex 05791: SPIRE1, POTEJ, BCL7A
Complex 05794: PER1, CRY1
Complex 05797: HNRNPLL, ARPC1A, ARPC5L, ACTR3B, ARPC1B, ARPC5, ACTR3, ARPC3, ARPC4, ACTR2, ARPC2
Complex 05827: LONRF2, SNX24, SNX22
Complex 05839: DYRK2, RTN1
Complex 05848: IL20RB, HS2ST1, SCARA3, CD3E
Complex 05898: FEM1C, GLMN
Complex 05912: PPIL3, MDH2
Complex 05913: MDH1, SORD, ESD
Complex 05924: NDUFA1, NDUFA8
Complex 05937: HNRNPM, RTCB, DDX1
Complex 05943: MTHFD1L, AKR1B15, LDHAL6B, ADSS2, ENO1, ENO2, CALR, AHCY, DPP3, RPE
Complex 05954: UBE2C, KHSRP
Complex 05957: NMNAT3, DCLK1, DCX
Complex 05966: SYNCRIP, KHDRBS1, STRBP, ILF3, ILF2, ZFR
Complex 05971: ZSCAN32, ZSCAN30, ZKSCAN3, ZNF394, ZNF24
Complex 06009: UBE2D4, RNF25
Complex 06021: ALDH4A1, DBI
Complex 06030: TAF7L, TAF11, TAF13, TAF1, TAF3
Complex 06035: YEATS4, RUVBL1, RUVBL2, ZNHIT1, ACTR6, FOXR2, JAZF1, EP400, DMAP1, MRGBP, VPS72, TRRAP, MBTD1, BRD8, EPC2, ING3, EPC1, KAT5
Complex 06041: KBTBD6, KBTBD7, TEFM
Complex 06048: KLHL40, CEP85L, ZNF81
Complex 06058: CCNYL1, CDK18, CDK16, CILK1, CDK17
Complex 06071: DHX15, DHX9
Complex 06105: SRSF1, SRSF8, CLK3
Complex 06112: DDX39B, CWC27, LSM6, LSM7, LSM8, LSM2, LSM4, LSM3
Complex 06114: SLC22A16, GBP5
Complex 06116: ATP5F1C, SLC25A4, UQCRC2
Complex 06117: KPNA1, NUP50, WDHD1, RNGTT, KIFC1
Complex 06127: SETD1B, SETD1A, BOD1L1, ASH2L, RBBP5, CXXC1, WDR5, BOD1
Complex 06138: PDXP, GMPS, GSR
Complex 06144: MICALL2, RAB8B, RAB8A